Organism: Homo sapiens

Receptors in cell-cell communication lists:
1. LILRA1 (Leukocyte immunoglobulin-like receptor subfamily A member 1): listed by Cellinker (via LIANA)
2. LRRC52 (Leucine-rich repeat-containing protein 52): listed by Cellinker (via LIANA)
3. SIGLEC10 (Sialic acid-binding Ig-like lectin 10): listed by Cellinker (via LIANA)
4. SIGLEC14 (Sialic acid-binding Ig-like lectin 14): listed by Cellinker (via LIANA)
5. SIGLEC5 (Sialic acid-binding Ig-like lectin 5): listed by Cellinker (via LIANA)
6. SIGLEC6 (Sialic acid-binding Ig-like lectin 6): listed by Cellinker (via LIANA)

Ligand: CD300LB
Protein name: CMRF35-like molecule 7